Pelitinib (USAN/INN)
KEGG drug D05399

Properties:
  Formula: C24H23ClFN5O2
  Exact mass: 467.1524
  Mol weight: 467.92

Efficacy:
  Antineoplastic, Receptor tyrosine kinase inhibitor

Targets:
  EGFR

Pathways of the targets:
  MAPK signaling pathway (hsa04010)
  ErbB signaling pathway (hsa04012)
  Calcium signaling pathway (hsa04020)
  Pathways in cancer (hsa05200)

Class:
  Antineoplastic
  DG01918  Tyrosine kinase inhibitor
  DG01917  Receptor tyrosine kinase inhibitor

Classification:
  Drug groups > Antineoplastic > DG01918  Tyrosine kinase inhibitor > DG01917  Receptor tyrosine kinase inhibitor
  Target-based classification of drugs > Protein kinases > Receptor tyrosine kinases (RTK) > EGFR family > EGFR

Cross-references:
  CAS: 257933-82-7
  PubChem: 47207075
  PDB-CCD: 93J[PDBj]
  LigandBox: D05399
